Regulon: NtrC regulon
Species: Shewanella putrefaciens CN-32
Database: RegPrecise 3
Biological process: Nitrogen assimilation
Effector: Phosphorylated NtrB, signal histidine kinase
Regulator family: Fis
Regulator locus tag: Sputcn32_0371
Regulog: NtrC - Shewanellaceae
Regulator type: Transcription factor
Regulation mode: activator
Size: 6 genes in 4 operons
Method: comparative genomics reconstruction; positions are relative to the first gene's start codon

Regulated operons:
- glnA. Site: CGCACCATCATAGTGCA at -184 (score 5.4). Genes: glnA (Sputcn32_0412): glutamine synthetase, type I.
- glnB-amtB. Site: TGCACAAATGTGGTGCA at -143 (score 5.5). Genes: glnB (Sputcn32_3241): nitrogen regulatory protein P-II 1; amtB (Sputcn32_3240): ammonium transporter.
- ntrB-ntrC. Sites: TGCACCAAATCGGTGCA at -52 (score 6); TGCATCATGTTGATGCA at -39 (score 5). Genes: ntrB (Sputcn32_0372): nitrogen regulation protein; ntrC (Sputcn32_0371): nitrogen regulation protein NR(I).
- glnK2. Sites: TGCACTGAAATAATGCA at -109 (score 4.6); TGCACCTGTATGGTGCA at -96 (score 5.7). Genes: glnK2 (Sputcn32_0815): nitrogen regulatory protein P-II.
